Association of MicroRNA-196a2 Variant with Response to Short-Acting B2-Agonist in COPD: An Egyptian Pilot Study
Association of MicroRNA-196a2 Variant with Response to Short-Acting β2-Agonist in COPD: An Egyptian Pilot Study. Manal S. Fawzy, et al. PLoS One. 2016;11(4):e0152834. PMC4820109, F1

Gene and microRNA sequence and structure were retrieved from miRBase database (http://microrna.sanger.ac.uk/targets/v3/). Multiple computational prediction tools were employed to identify miR-196a2 target genes (in 3'URT, 5'UTR, and CDS) as miRDB, miRNAMap, TargetScanHuman v6.2, miRTarBase v18 and DIANA-microT-CDS v5.0 databases. Result intersection, statistical validation, and filtration of the putative miRNA targets were applied to reduce the false positive prediction rate. The predicted miRNA target genes were analyzed for gene ontology (GO) terms and KEGG enrichment pathway analysis using DIANA-miRPath v2.0 web-server (http://diana.imis.athenainnovation.gr/DianaTools/index.php?r=mirpath/index) and miRTar Human tool (http://miRTar.mbc.nctu.edu.tw/). MiRNA-196a2-disease association was explored using a miRPub server (http://www.microrna.gr/mirpub/). Gene variations and frequencies in various populations were obtained from Ensembl (http://www.ensembl.org/) and miRdSNP databases (http://mirdsnp.ccr.buffalo.edu/). The Impact of the SNP on secondary structure was predicted based on the minimum free energy using miRNAMap 2.0 and RNAfold server. Comparative functional analysis between predicted target gene sets in wild and mutant variants were performed using miRmut2Go. SNP identification in the study groups aimed to assess its association with disease risk, severity and pulmonary function.
